Mir324 (MGI:MGI:3619335)
Organism: Mus musculus
Type: Gene Ontology causal activity model

Annotated activities:
- Mir324 acts causally upstream of or within miRNA-mediated post-transcriptional gene silencing (occurs in monocyte; input Cuedc2) [PMID 24882011]
- Mir324 acts causally upstream of or within long-term synaptic potentiation [PMID 25858512]
- Mir324 acts causally upstream of or within positive regulation of cytokine production involved in inflammatory response [PMID 24882011]
- Mir324 acts causally upstream of or within sensory perception of sound [PMID 23646144]
- Mir324 acts causally upstream of or within cellular response to leukemia inhibitory factor [PMID 20439489]
Other statements:
- Mir324 (part of RISC complex) [PMID 23185045]